CWI pathway
Our Paths Might Cross: the Role of the Fungal Cell Wall Integrity Pathway in Stress Response and Cross Talk with Other Stress Response Pathways . Beth Burgwyn Fuchs, et al. Eukaryot Cell. 2009 Nov;8(11):1616-1625. PMC2772411, F1

Diagram of the CWI pathway. Stress conditions stimulate the CWI integrity pathway through stress sensors. There are additional stress sensors capable of activating the CWI pathway that are not represented in the figure, but our review focuses primarily on the Wsc1 and Mid2 sensors. In this simplified diagram, either the Wsc1 or Mid2 stress sensor can bind to Rom2, which activates Rho1 as part of the upstream region of the pathway. Rho1 then initiates the PKC pathway by activating Pkc1. The PKC pathway includes the MAPK cascade of Bck1, Mkk1, Mkk2, and Slt2/Mpk1.

Automatic matches of the figure's words to Homo sapiens gene names (unchecked): MAPK11, MAPK8, PRKD3, PRKCA, PRKCB, PRKCG, MAPK14, PRKCH, PRKCE, MID2, MAPK13, MAPK12, MAPK9, MAPK3, MAPK10, PRKCQ, PRKCD, PRKCI, MAPK1, PRKCZ
